EC 4.2.1.148: 2-methylfumaryl-CoA hydratase

Reaction catalysed:
- (2R,3S)-beta-methylmalyl-CoA = 2-methylfumaryl-CoA + H2O
Other names: erythro-beta-methylmalonyl-CoA hydrolyase; mesaconyl-C1-CoA hydratase; mesaconyl-coenzyme A hydratase
Comments:
- The enzyme from the bacterium Chloroflexus aurantiacus is part of the 3-hydroxypropanoate cycle for carbon assimilation.
Class: Lyases (EC 4.-.-.-) > Carbon-oxygen lyases (EC 4.2.-.-) > Hydro-lyases (EC 4.2.1.-)
Rhea reactions: (2R,3S)-beta-methylmalyl-CoA = 2-methylfumaryl-CoA + H2O (RHEA:38263)

Swiss-Prot proteins (4 in 4 organisms):
- Cereibacter sphaeroides (strain ATCC 17023 / DSM 158 / JCM 6121 / CCUG 31486 / LMG 2827 / NBRC 12203 / NCIMB 8253 / ATH 2.4.1.) (Rhodobacter sphaeroides): mch (Q3IZ78)
- Chloroflexus aurantiacus (strain ATCC 29366 / DSM 635 / J-10-fl): mch (A9WC34)
- Haloarcula hispanica (strain ATCC 33960 / DSM 4426 / JCM 8911 / NBRC 102182 / NCIMB 2187 / VKM B-1755): mch (G0HQ35)
- Haloarcula marismortui (strain ATCC 43049 / DSM 3752 / JCM 8966 / VKM B-1809) (Halobacterium marismortui): mch (Q5V464)
